A KEGG ortholog group

[Reactions catalysed]
* N-Acetyl-beta-D-mannosaminuronosyl-(1->4)-N-acetyl-alpha-D-glucosaminyl-diphospho-ditrans,octacis-undecaprenol + dTDP-4-acetamido-4,6-dideoxy-alpha-D-galactose <=> 4-Acetamido-4,6-dideoxy-alpha-D-galactosyl-(1->4)-N-acetyl-beta-D-mannosaminuronosyl-(1->4)-N-acetyl-alpha-D-glucosaminyl-diphospho-ditrans,octacis-undecaprenol + dTDP (R10303)

[Pathways]
* Exopolysaccharide biosynthesis (map00543)

[Functional classification]
* KEGG Orthology (KO) > Brite Hierarchies > Protein families: metabolism > Glycosyltransferases
* Enzymes > 2. Transferases > 2.4  Glycosyltransferases > 2.4.1  Hexosyltransferases > 2.4.1.325  TDP-N-acetylfucosamine:lipid II N-acetylfucosaminyltransferase
* Glycosyltransferases > Polysaccharide > Bacterial polysaccharide (excluding LPS)
* Glycosyltransferase reactions [br08203.html] > Other reactions

Name of this ortholog: dTDP-N-acetylfucosamine:lipid II N-acetylfucosaminyltransferase
KEGG ortholog K12582
Symbol: wecF, rffT
EC: 2.4.1.325

[Genes in model organisms]
* Escherichia coli K-12 MG1655: wecF

[Cross-references]
* CAZy: GT56

[References]
* Rahman A et al. Identification of the structural gene for the TDP-Fuc4NAc:lipid II Fuc4NAc transferase involved in synthesis of enterobacterial common antigen in Escherichia coli K-12. J Bacteriol 183:6509-16 (2001) doi:10.1128/JB.183.22.6509-6516.2001
